Pathway figure: Simplified autophagy signaling pathway and regulation
Paper: Autophagy in Pulmonary Innate Immunity. Lang Rao, et al. J Innate Immun. 2020 Jan;12(1):21-30. PMC6959120, F1
Automatic matches of the figure's words to Homo sapiens gene names (unchecked): ATG7, MTOR, ULK1, ATG12, ATG5, TFEB, ATG3, ZKSCAN3

Caption: Simplified autophagy signaling pathway and regulation. a Nutrition deprivation inhibits mTOR, which in turn activates ULK1 complex. Energy deprivation is sensed by AMPK to suppress mTOR and activates ULK1 complex. Activated ULK1 complex recruits Vps34-Beclin-1 complex to produce PI3P and initiates phagosome formation. b Two conjugation systems, Atg12–Atg5-Atg16L and LC3–PE, facilitate phagophore membrane elongation and autophagosome maturation. c NAD-dependent deacetylase Sirt1 catalyzes deacetylation of Vps34, Beclin1, Atg5, Atg7, and LC3 to promote autophagy. d Transcription factors TFEB and FoxO translocate to the nuclear to induce autophagy-related gene expression. Their transcription activity can be inhibited by phosphorylation caused by mTOR or AKT, respectively. Phosphorylated TFEB is digested by proteasome; ZKSCAN3 repress autophagy-related gene transcription.
